Organism: Homo sapiens
Source: DisGeNet, disease

Members (68):
1. APC, BCHE, BHLHE40, BMI1, BRD2, BRD4, CD9, CDK6, CHI3L1, CSTA, CSTB, CTNND2, CTSB, CTSK, CXCL8, DAXX, DUSP6, EGF, EGFR, FAT1, FN1, FOSL2, GDNF, GSTT1, H2AX, H3-3A, H3C11, HES1, HEY1, HIF1A, IFNA2, IL1B, IL2, JAG1, JAG2, LTBP4, LZTR1, MDM4, MET, MGMT, MMP2, MMP9, MYC, NCOR1, NDRG1, NF1, NOTCH1, NOTCH2, NOTCH3, PDGFRA
2. PIM1, PML, POLK, PRKN, PROM1, PTEN, PTK2, RECK, RUNX1, RUNX3, SEPTIN14, SUZ12, TES, TGM2, TNFSF10, VEGFA, WT1, ZBTB7A

Category: Glioblastoma